Linoleic acid metabolism

18 reactions in ModelSEED biochemistry, ordered through shared intermediates.

1. 13-HODE:NAD+ oxidoreductase (rxn04864): NAD + 13(S)-HODE <=> NADH + H+ + 13-KODE. dG'0 6.4 +/- 0.3 kcal/mol (eQuilibrator)
2. Phosphatidylcholine 2-acylhydrolase (rxn07180): H2O + Lecithin <=> Linoleate + 2-Lysolecithin. EC 3.1.1.4
3. Linoleate:oxygen 13-oxidoreductase (rxn02590): O2 + Linoleate => 13(S)-HPODE. EC 1.13.11.12, 1.13.11.33
4. 9-cis,12-cis-Octadecadienoate delta12-cis-delta11-trans-isomerase (rxn02591): Linoleate <=> (9Z,11E)-Octadecadienoic acid. EC 5.2.1.5; dG'0 -2.5 +/- 0.0 kcal/mol (openTECR)
5. linoleate:oxygen 11S-oxidoreductase (rxn03984): O2 + Linoleate => (9Z,12Z)-(11S)-11-Hydroperoxyoctadeca-9,12-dienoate. EC 1.13.11.45
6. R07055 (rxn04861): NADPH + O2 + H+ + Linoleate => H2O + NADP + 9(10)-EpOME. EC 1.14.14.1
7. 9(10)-EpOME hydrolase (rxn04925): H2O + 9(10)-EpOME <=> 9,10-DHOA. EC 3.3.2.-; dG'0 3.8 +/- 0.7 kcal/mol (eQuilibrator)
8. R07056 (rxn04862): NADPH + O2 + H+ + Linoleate <=> H2O + NADP + 12(13)-EpOME. EC 1.14.13.-, 1.14.14.1
9. 12(13)-EpOME hydrolase (rxn04924): H2O + 12(13)-EpOME <=> 12,13-DHOA. EC 3.3.2.-
10. 12(13)-EpOME hydrolase (rxn39788): H2O + Vernolic acid <=> 12,13-DHOA. dG'0 3.8 +/- 0.7 kcal/mol (eQuilibrator)
11. linoleate:oxygen 9-oxidoreductase (rxn04863): O2 + Linoleate => 9(S)-HPOD. EC 1.13.11.58
12. linoleate:oxygen (8R)-oxidoreductase (rxn04867): O2 + Linoleate => 8(R)-HPODE. EC 1.13.11.44, 1.13.11.60
13. (8R,9Z,12Z)-8-hydroperoxyoctadeca-9,12-dienoate hydroxymutase [(7S,8S,9Z,12Z)-7,8-dihydroxyoctadeca-9,12-dienoate-forming] (rxn04868): 8(R)-HPODE => (7S,8S)-DiHODE. EC 1.13.11.44, 5.4.4.6
14. linoleate, hydrogen-donor:oxygen oxidoreductase (D12-unsaturating) (rxn06955): O2 + Linoleate + AH2 <=> H2O + Crepenynate + A. EC 1.14.99.33
15. Linoleoyl-CoA,hydrogen-donor:oxygen oxidoreductase (rxn07179): O2 + Linoleate + AH2 <=> 2 H2O + Gamolenic acid + A. EC 1.14.19.3
16. linoleate:oxygen (10R)-oxidoreductase (rxn16652): O2 + Linoleate => (8E,10R,12Z)-10-Hydroperoxy-8,12-octadecadienoate. EC 1.13.11.62
17. (8R,9Z,12Z)-8-hydroperoxyoctadeca-9,12-dienoate hydroxymutase [(5S,8R,9Z,12Z)-5,8-dihydroxyoctadeca-9,12-dienoate-forming] (rxn16743): 8(R)-HPODE => 5S,8R-DiHODE. EC 5.4.4.5
18. RXN-9703.v.metaexp.NADP_NADPH (rxn37427): NADPH + O2 + H+ + Linoleate => H2O + NADP + Vernolic acid. EC 1.14.13.-